a 4-chloro-3-methylbut-2-enoyl-ACPI domain within [CurA pks] (cpd48507) in ModelSEED biochemistry

formula C19H31ClN3O9PR2S, charge 0; SMILES *[NH2+][C@@H](COP(=O)([O-])OCC(C)(C)[C@@H](O)C(=O)NCCC(=O)NCCSC(=O)/C=C(\C)CCl)C(*)=O

MetaCyc 4-Chloro-3-methylbut-2-enoyl-CurA-ACPI-Domain

Formed in:
- H+ + a 4-chloro-3-methylpent-2-enedioyl-ACPI domain within [CurA pks] <=> CO2 + a 4-chloro-3-methylbut-2-enoyl-ACPI domain within [CurA pks] (rxn58201)
Consumed in:
- NADPH + a 4-chloro-3-methylbut-2-enoyl-ACPI domain within [CurA pks] <=> NADP + Cl- + a (1R,2S)-2-methylcyclopropane-1-carboxyl-ACPI domain within [CurA pks] (rxn57583)